# cysB regulon

Organism: Escherichia coli K-12 MG1655
Source: CoryneRegNet 7

Activated targets (24):
Operon starting at b0365
  - tauA (b0365), taurine ABC transporter periplasmic binding protein: site TTTTATTATATGTATTGATATTGATAGAAATAATGAAGTAAT and CGGAGTAATTGCATATTTAATCTTTCCTTAGCCGTTTTTTTG and CATCTGTGCGATAACGACTAATTCTTTTAATGAATGTTTTTA, experimental (RegulonDB)
  - tauD (b0368), taurine dioxygenase: experimental (RegulonDB)
  - tauB (b0366), taurine ABC transporter ATP binding subunit: experimental (RegulonDB)
  - tauC (b0367), taurine ABC transporter membrane subunit: experimental (RegulonDB)
- ybdN (b0602), putative PAPS reductase/DUF3440 domain-containing protein YbdN: site AGAAAGTCACGGTAGGAATTATAAAGTTCATAGGGGACTATT, experimental (RegulonDB)
- yoaC (b1810), DUF1889 domain-containing protein YoaC: site GTTGATGCTTCTGCTAATTCATTATTTATATTTATAATTTCA, experimental (RegulonDB)
Operon starting at b2425
  - cysW (b2423), sulfate/thiosulfate ABC transporter inner membrane subunit CysW: experimental (RegulonDB)
  - cysM (b2421), cysteine synthase B: experimental (RegulonDB)
  - cysA (b2422), sulfate/thiosulfate ABC transporter ATP binding subunit: experimental (RegulonDB)
  - cysU (b2424), sulfate/thiosulfate ABC transporter inner membrane subunit CysU: experimental (RegulonDB)
  - cysP (b2425), thiosulfate/sulfate ABC transporter periplasmic binding protein CysP: site TTTATATACCGTTTGGTGATTTGGAAGTTGAAAAGGGAATAA, experimental (RegulonDB)
Operon starting at b2752
  - cysC (b2750), adenylyl-sulfate kinase: experimental (RegulonDB)
  - cysD (b2752), sulfate adenylyltransferase subunit 2: site TAACGGAATAACGATTTGGCAAAGCTAATATCAAAAAGTGCT, experimental (RegulonDB)
  - cysN (b2751), sulfate adenylyltransferase subunit 1: experimental (RegulonDB)
Operon starting at b2764
  - cysI (b2763), sulfite reductase, hemoprotein subunit: experimental (RegulonDB)
  - cysH (b2762), phosphoadenosine phosphosulfate reductase: experimental (RegulonDB)
  - cysJ (b2764), sulfite reductase, flavoprotein subunit: site AAGACGGGATAGCGATAACTAATAACCAAATCGACTAACCTG, experimental (RegulonDB)
- ygeH (b2852), putative transcriptional regulator YgeH: site TGAAATATTCAATAATAGTGATGAATGGGCAAATCAACTAAA, experimental (RegulonDB)
- cbl (b1987), DNA-binding transcriptional activator Cbl: experimental (RegulonDB)
- tcyP (b1729), cystine/sulfocysteine:cation symporter: experimental (RegulonDB)
- dgcZ (b1535), diguanylate cyclase DgcZ: site TTATCGTAAATAAAAGGATGACAAATAGCATAACCCAATACC, experimental (RegulonDB)
- cysK (b2414), cysteine synthase A: site CCGCCCCTTATTCCATCTTGCATGTCATTATTTCCCTTCTGT, experimental (RegulonDB)
- yciW (b1287), putative peroxidase YciW: site AGAAAGACGGATCGGCGATAACAAATATCAGAAAGGTATAAC, experimental (RegulonDB)
Operon starting at b1922
  - tcyJ (b1920), cystine ABC transporter periplasmic binding protein: experimental (RegulonDB)

Repressed targets (7):
- hslJ (b1379), lipoprotein implicated in Novobiocin resistance: site ACTATTTTAAGAATAGAGGATGAAAGGTCATTGGGGATTATC, experimental (RegulonDB)
Operon starting at b0937
  - ssuD (b0935), FMNH2-dependent alkanesulfonate monooxygenase: experimental (RegulonDB)
  - ssuB (b0933), aliphatic sulfonate ABC transporter ATP binding subunit: experimental (RegulonDB)
  - ssuC (b0934), aliphatic sulfonate ABC transporter membrane subunit: experimental (RegulonDB)
  - ssuE (b0937), NADPH-dependent FMN reductase: site AATTCGGTCAGTCTGTCGGAGAGACAAGAAAATTCCAAATAT, experimental (RegulonDB)
  - ssuA (b0936), aliphatic sulfonate ABC transporter periplasmic binding protein: experimental (RegulonDB)
- cysB (b1275), DNA-binding transcriptional dual regulator CysB: experimental (RegulonDB)

Regulator gene: b1275, DNA-binding transcriptional dual regulator CysB
